hsa-miR-648
Mus musculus, miRTarBase

Content: experimentally tested microRNA to target interactions; genes are those of the organism named

Weak evidence from HITS-CLIP聽, PMID 24038734 (2):
- Synpo (synaptopodin)
- Tmem106b (transmembrane protein 106B)
